2-amino-4,6-dinitrotoluene + UDP-alpha-D-glucose = 2-amino-4,6-dinitrotoluene beta-D-glucoside + UDP + H(+)
Rhea reaction RHEA:80487

Left side:
- 2-amino-4,6-dinitrotoluene: CHEBI:19452; formula C7H7N3O4, charge 0; SMILES Cc1c(N)cc([N+](=O)[O-])cc1[N+](=O)[O-]
- UDP-alpha-D-glucose [UDP-α-D-glucose(2−)]: CHEBI:58885; formula C15H22N2O17P2, charge -2; SMILES O=c1ccn([C@@H]2O[C@H](COP(=O)([O-])OP(=O)([O-])O[C@H]3O[C@H](CO)[C@@H](O)[C@H](O)[C@H]3O)[C@@H](O)[C@H]2O)c(=O)[nH]1
Right side:
- 2-amino-4,6-dinitrotoluene beta-D-glucoside [2-amino-4,6-dinitrotoluene β-D-glucoside]: CHEBI:231523; formula C13H17N3O9, charge 0; SMILES Cc1c(N[C@@H]2O[C@H](CO)[C@@H](O)[C@H](O)[C@H]2O)cc([N+](=O)[O-])cc1[N+](=O)[O-]
- UDP [UDP(3−)]: CHEBI:58223; formula C9H11N2O12P2, charge -3; SMILES O=c1ccn([C@@H]2O[C@H](COP(=O)([O-])OP(=O)([O-])[O-])[C@@H](O)[C@H]2O)c(=O)[nH]1
- H(+) [hydron]: CHEBI:15378; formula H, charge 1; SMILES [H+]
Reaction SMILES (left to right): CC1=C([N+](=O)[O-])C=C([N+](=O)[O-])C=C1N.O=C1C=CN([C@@H]2O[C@H](COP(=O)([O-])OP(=O)([O-])O[C@H]3O[C@H](CO)[C@@H](O)[C@H](O)[C@H]3O)[C@@H](O)[C@H]2O)C(=O)N1>>CC1=C([N+](=O)[O-])C=C([N+](=O)[O-])C=C1N[C@@H]1O[C@H](CO)[C@@H](O)[C@H](O)[C@H]1O.O=C1C=CN([C@@H]2O[C@H](COP(=O)([O-])OP(=O)([O-])[O-])[C@@H](O)[C@H]2O)C(=O)N1.[H+]
Status: approved, chemically balanced.
Cross-references: MetaCyc RXN-9745

Literature: PMID:18702669
